Pathway figure: Dual-Functional Peptide Driven Liposome Codelivery System for Efficient Treatment of Doxorubicin-Resistant Breast Cancer
Paper: Dual-Functional Peptide Driven Liposome Codelivery System for Efficient Treatment of Doxorubicin-Resistant Breast Cancer. Kamel S Ahmed, et al. Drug Des Devel Ther. 2021;15:3223-3239. PMC8326382, SF1

Caption: A schematic illustration of the pathway of DOX/CEL-loaded targeting liposomes, targeted liposomes were taken up into tumor cells by endocytosis pathway and escaped from lysosomes into mitochondria and nucleus. Peptide: MTS-R8H3.
